7-cyano-7-deazaguanine biosynthesis in Staphylococcus aureus (strain Mu3 / ATCC 700698)

Class: Purine metabolism

Member: 7-cyano-7-deazaguanine synthase, gene queC (SAHV_0709), UniProt A7WZJ4, EC 6.3.4.20
  7-carboxy-7-carbaguanine + NH4(+) + 2 ATP => 7-cyano-7-carbaguanine + 2 AMP + 2 diphosphate + 2 H(+) [RHEA:27982]
  7-carboxy-7-carbaguanine + ATP + H(+) => 7-carboxyadenylyl-7-carbaguanine + diphosphate [RHEA:85175]
  7-carboxyadenylyl-7-carbaguanine + NH4(+) => 7-amido-7-carbaguanine + AMP + 2 H(+) [RHEA:85179]
  7-amido-7-carbaguanine + ATP => 7-iminomethyladenylyl-7-carbaguanine + diphosphate [RHEA:85183]
  7-iminomethyladenylyl-7-carbaguanine => 7-cyano-7-carbaguanine + AMP + H(+) [RHEA:85187]
  Cofactors: Zn(2+)
  Evidence for the pathway: by sequence model
